An enzyme

[Reaction]
- [TusA sulfur-carrier protein]-S-sulfanyl-L-cysteine + 2 [LbpA protein]-N6-lipoyl-L-lysine + 3 H2O = [TusA sulfur-carrier protein]-L-cysteine + 2 [LbpA protein]-N6-dihydrolipoyl-L-lysine + sulfite

[Reactions in KEGG]
- [Protein]-S-sulfanyl-L-cysteine + 2 Protein N6-(lipoyl)lysine + 3 H2O <=> [Protein]-L-cysteine + 2 [Protein]-N6-[(R)-dihydrolipoyl]-L-lysine + Sulfite (R13542)

[Substrates]
- [TusA sulfur-carrier protein]-S-sulfanyl-L-cysteine; [LbpA protein]-N6-lipoyl-L-lysine; H2O

[Products]
- [TusA sulfur-carrier protein]-L-cysteine; [LbpA protein]-N6-dihydrolipoyl-L-lysine; sulfite

The enzyme described above: sulfur-oxidizing heterodisulfide reductase-like enzyme system (type I)
EC 1.8.4.17
Class: Oxidoreductases > Acting on a sulfur group of donors > With a disulfide as acceptor
Systematic name: [TusA sulfur-carrier protein]-S-sulfanyl-L-cysteine:[LbpA protein]-N6-lipoyl-L-lysine oxidoreductase
Also called: sHdr system (type I)

[Comment]
- This enzyme complex, usually referred to as the sHdr system (type I), is a cytoplasmic sulfur oxidation system found in many bacterial and archaeal sulfur oxidizers. The system consists of a dimer of the iron-sulfur flavoprotein sHdrA and one subunit each of the proposed catalytic subunit sHdrB1, the disulfide reductase sHdrB2, and the ferredoxin-like electron carrier proteins sHdrC1 and sHdrC2. The system oxidizes a sulfane sulfur, provided by the TusA sulfur-carrier protein, to sulfite, using a dedicated lipoylated protein (LbpA) as the electron acceptor.

[Orthologs]
- sulfur-oxidizing heterodisulfide reductase-like enzyme system (type I) subunit A (hdrA, K28385)
- sulfur-oxidizing heterodisulfide reductase-like enzyme system (type I) subunit B (hdrB, K28386)
- sulfur-oxidizing heterodisulfide reductase-like enzyme system (type I) subunit C (hdrC, K28387)

[History]
- EC 1.8.4.17 created 2025

[References]
- Boughanemi S et al. Microbial oxidative sulfur metabolism: biochemical evidence of the membrane-bound heterodisulfide reductase-like complex of the bacterium Aquifex aeolicus. FEMS Microbiol Lett 363:fnw156 (2016) PMID:27284018
- Koch T and Dahl C. A novel bacterial sulfur oxidation pathway provides a new link between the cycles of organic and inorganic sulfur compounds. ISME J 12:2479-2491 (2018) PMID:29930335
- Cao X et al. Lipoate-binding proteins and specific lipoate-protein ligases in microbial sulfur oxidation reveal an atpyical role for an old cofactor. Elife 7:37439 (2018) PMID:30004385
- Ernst C et al. Structural and spectroscopic characterization of a HdrA-like subunit from Hyphomicrobium denitrificans. FEBS J 288:1664-1678 (2021) PMID:32750208
- Appel L et al. Functional diversity of prokaryotic HdrA(BC) modules: Role in flavin-based electron bifurcation processes and beyond. Biochim Biophys Acta Bioenerg 1862:148379 (2021) PMID:33460586
- Tanabe TS et al. A cascade of sulfur transferases delivers sulfur to the sulfur-oxidizing heterodisulfide reductase-like complex. Protein Sci 33:e5014 (2024) PMID:38747384
